4-methoxy-3-indolylmethylisothiocyanate (cpd26653) in ModelSEED biochemistry

formula C11H10N2OS, charge 0, mass 218.0; SMILES COc1cccc2[nH]cc(CN=C=S)c12; InChIKey IMQUXUBOZWPMFX-UHFFFAOYSA-N

MetaCyc CPDQT-433

Formed in:
- 4-methoxy-3-indolylmethyl glucosinolate aglycone => Sulfate + 4-methoxy-3-indolylmethylisothiocyanate (rxn27084)
Consumed in:
- GSH + 4-methoxy-3-indolylmethylisothiocyanate <=> H+ + 4-methoxy-3-indolylmethylisothiocyanate-glutathione (rxn27085)